Reaction: UDP-D-glucose + Apigenin-6-C-glucoside <-> UDP + Isovitexin 2''-O-beta-D-glucoside (SABIO-RK)